Pcdha9 mouse PMID:34888534
GO-CAM causal activity model. Organism: Mus musculus.

Activities:
1. activity of Pcdha9 [sequence orthology: PMID 34888534]
   is causally upstream of or within aortic valve development [sequence orthology: PMID 34888534]
2. activity of Pcdha9 [sequence orthology: PMID 34888534]
   is causally upstream of or within cardiac left ventricle formation [sequence orthology: PMID 34888534]
3. activity of Pcdha9 [direct assay: PMID 34888534]
   occurs in: aortic smooth muscle cell [PMID 34888534]
4. activity of Pcdha9 [direct assay: PMID 34888534]
   occurs in: cell-cell contact zone [PMID 34888534]
5. activity of Pcdha9 [direct assay: PMID 34888534]
   occurs in: endocardial cushion cell [PMID 34888534]

Gene products: Pcdha9